# 9-O-Acetylated GD3
KEGG glycan G00169
Also called: 9-O-Acetyl-GD3; 9-O-Ac-GD3; CD60b; (Gal)1 (Glc)1 (Neu5Ac)1 (Neu5Ac9Ac)1 (Cer)1

[Properties]
* Mass: 948.8 (Cer)
* Composition: (Gal)1 (Glc)1 (Neu5Ac)1 (Neu5Ac9Ac)1 (Cer)1

[Pathways]
* Glycosphingolipid biosynthesis - ganglio series (map00604)
* Metabolic pathways (map01100)

[Classification]
* CD molecules > Carbohydrates
* Cancer-associated carbohydrates [br08441.html] > Glycosphingolipid

[References]
* Kniep B et al. 7-O-acetyl-GD3 in human T-lymphocytes is detected by a specific T-cell-activating monoclonal antibody. J Biol Chem 270:30173-80 (1995) PMID:8530426
* Kohla G et al. Gangliosides with O-acetylated sialic acids in tumors of neuroectodermal origin. Neurochem Res 27:583-92 (2002) PMID:12374193
